(R)-mandelonitrile lyase
EC 4.1.2.10
Class: Lyases > Carbon-carbon lyases > Aldehyde-lyases
Systematic name: (R)-mandelonitrile benzaldehyde-lyase (cyanide-forming)
Also called: (R)-oxynitrilase; oxynitrilase; D-oxynitrilase; D-alpha-hydroxynitrile lyase; mandelonitrile benzaldehyde-lyase; PaHNL; AtHNL; PhaMDL; (R)-HNL; (R)-PeHNL; (R)-hydroxynitrile lyase; R-selective hydroxynitrile lyase; R-selective HNL; (R)-(+)-mandelonitrile lyase

Reaction
- (R)-mandelonitrile = cyanide + benzaldehyde

Reactions in KEGG
- Cyanohydrin <=> Cyanide ion + Aldehyde (R01409)
- Cyanohydrin <=> Ketone + Cyanide ion (R02811)
- Mandelonitrile <=> Hydrogen cyanide + Benzaldehyde (R01767)

Substrates
- (R)-mandelonitrile

Products
- cyanide; benzaldehyde

Pathways
- Cyanoamino acid metabolism (map00460)
- Metabolic pathways (map01100)
- Biosynthesis of secondary metabolites (map01110)

Comment
- A variety of enzymes from different sources and with different properties. Some are flavoproteins, others are not. Active towards a number of aromatic and aliphatic hydroxynitriles (cyanohydrins).

Orthologs
- (R)-mandelonitrile lyase (HNL, K20802): Arabidopsis MES5
- (R)-mandelonitrile lyase (MDL3, K08248): Arabidopsis AT1G73050

History
- EC 4.1.2.10 created 1961, modified 1999, modified 2011

References
- Ueatrongchit T et al. Purification and characterization of a novel (R)-hydroxynitrile lyase from Eriobotrya japonica (Loquat). Biosci Biotechnol Biochem 72:1513-22 (2008) PMID:18540101
- Lin G et al. Enzymic synthesis of (R)-cyanohydrins by three (R)-oxynitrilase sources in micro-aqueous organic medium. Tetrahedron 55:3531-3540 (1999)
- de Gonzalo G et al. (R)-Oxynitrilase-catalyzed transformation of omega-hydroxyalkanals. J Mol Catal B 19-20:223-230 (2002)
- Ueatrongchit T et al. Hydroxynitrile lyase from Passiflora edulis: Purification, characteristics and application in asymmetric synthesis of (R)-mandelonitrile. Enzyme Microb Technol 46:456-65 (2010) PMID:25919621
- Andexer J et al. An R-selective hydroxynitrile lyase from Arabidopsis thaliana with an alpha/beta-hydrolase fold. Angew Chem Int Ed Engl 46:8679-81 (2007) PMID:17907254
- Guterl JK et al. Uneven twins: comparison of two enantiocomplementary hydroxynitrile lyases with alpha/beta-hydrolase fold. J Biotechnol 141:166-73 (2009) PMID:19433222
